citrate oxaloacetate-lyase (forming acetate from the pro-S carboxymethyl group of citrate)
KEGG reaction R00362
Also called: citrate oxaloacetate-lyase ((pro-3S)-CH2COO- -->acetate)

Equation:
Citrate <=> Acetate + Oxaloacetate

Compounds:
  Acetate (C00033, C2H4O2)
  Oxaloacetate (C00036, C4H4O5)
  Citrate (C00158, C6H8O7)

Substrate-product pairs:
  Oxaloacetate / Citrate (RC00067)
  Acetate / Citrate (RC01118)

Enzymes:
  citrate (pro-3S)-lyase (EC 4.1.3.6)

Orthologs:
  citrate lyase subunit alpha / citrate CoA-transferase (citF, K01643): E. coli citF
  citrate lyase subunit beta / citryl-CoA lyase (citE, K01644): E. coli citE
  citrate lyase subunit gamma (acyl carrier protein) (citD, K01646): E. coli citD

Comment:
  two-step reaction (similar to R01323+R00354, using citrate lyase [acyl-carrier protein] (K01646) instead of CoA)

Cross-references:
  RHEA: 10763
